Permethrin
Aedes aegypti, Comparative Toxicogenomics Database, MeSH D026023

Permethrin results in decreased expression of mRNA:
- AHR, CDC42, CRZ, CYB561, DCTN6, ERCC1, GANAB, GCAT, GSTE5, ITPA, MAP2K2, MED30, MPI, MRPL17, MRPS18B, NOL10, OFD1, PRPF8, RAB32, RAB6, RNF5, RPL32, RPLP2, RPS6, SKP2, TMLHE, TPI, TRAPPC6B (PMID 22406618)

Permethrin results in increased expression of mRNA:
- ABCA3, ATP2B3, CDC42, CHMP2A, DCTN6, ERCC1, GATA4, GCAT, GSTD4, GSTE5, GSTE6, MRPL17, MRPL55, MRPS18A, NPC2, NUDC, PRPF8, RAB32, SCPEP1, TCERG1, TMLHE (PMID 22406618)

Interactions in context:
- [fluoranthene co-treated with Permethrin] results in increased expression of ABCA3 mRNA (PMID 22406618)
- [fluoranthene co-treated with Permethrin] results in decreased expression of AHR mRNA (PMID 22406618)
- [fluoranthene co-treated with Permethrin] results in increased expression of ATP2B3 mRNA (PMID 22406618)
- [fluoranthene co-treated with Permethrin] results in decreased expression of CDC42 mRNA (PMID 22406618)
- [fluoranthene co-treated with Permethrin] results in increased expression of CDC42 mRNA (PMID 22406618)
- [fluoranthene co-treated with Permethrin] results in increased expression of CHMP2A mRNA (PMID 22406618)
- [fluoranthene co-treated with Permethrin] results in decreased expression of CRZ mRNA (PMID 22406618)
- [fluoranthene co-treated with Permethrin] results in decreased expression of CYB561 mRNA (PMID 22406618)
- [fluoranthene co-treated with Permethrin] results in increased expression of DCTN6 mRNA (PMID 22406618)
- [fluoranthene co-treated with Permethrin] results in increased expression of ERCC1 mRNA (PMID 22406618)
- [fluoranthene co-treated with Permethrin] results in decreased expression of GANAB mRNA (PMID 22406618)
- [fluoranthene co-treated with Permethrin] results in decreased expression of GATA4 mRNA (PMID 22406618)
- [fluoranthene co-treated with Permethrin] results in decreased expression of GCAT mRNA (PMID 22406618)
- [fluoranthene co-treated with Permethrin] results in increased expression of GSTD4 mRNA (PMID 22406618)
- GSTE2 protein results in decreased susceptibility to Permethrin (PMID 15944082, 24565444)
- GSTE4 protein affects the susceptibility to Permethrin (PMID 24593293)
- [fluoranthene co-treated with Permethrin] results in increased expression of GSTE5 mRNA (PMID 22406618)
- [fluoranthene co-treated with Permethrin] results in increased expression of GSTE6 mRNA (PMID 22406618)
- [fluoranthene co-treated with Permethrin] results in decreased expression of ITPA mRNA (PMID 22406618)
- [fluoranthene co-treated with Permethrin] results in decreased expression of MAP2K2 mRNA (PMID 22406618)
- [fluoranthene co-treated with Permethrin] results in decreased expression of MED30 mRNA (PMID 22406618)
- [fluoranthene co-treated with Permethrin] results in increased expression of MPI mRNA (PMID 22406618)
- [fluoranthene co-treated with Permethrin] results in decreased expression of MRPL17 mRNA (PMID 22406618)
- [fluoranthene co-treated with Permethrin] results in increased expression of MRPL28 mRNA (PMID 22406618)
- [fluoranthene co-treated with Permethrin] results in increased expression of MRPL55 mRNA (PMID 22406618)
- [fluoranthene co-treated with Permethrin] results in increased expression of MRPS18A mRNA (PMID 22406618)
- [fluoranthene co-treated with Permethrin] results in decreased expression of MRPS18B mRNA (PMID 22406618)
- [fluoranthene co-treated with Permethrin] results in increased expression of NOL10 mRNA (PMID 22406618)
- [fluoranthene co-treated with Permethrin] results in increased expression of NPC2 mRNA (PMID 22406618)
- [fluoranthene co-treated with Permethrin] results in increased expression of NUDC mRNA (PMID 22406618)
- [fluoranthene co-treated with Permethrin] results in decreased expression of OFD1 mRNA (PMID 22406618)
- PARA protein affects the susceptibility to Permethrin (PMID 29064635)
- PARA protein affects the susceptibility to [Piperonyl Butoxide co-treated with Permethrin] (PMID 29064635)
- PARA protein mutant form results in decreased susceptibility to Permethrin (PMID 19829709)
- PARA protein polymorphism affects the susceptibility to Permethrin (PMID 25166902)
- [fluoranthene co-treated with Permethrin] results in decreased expression of PRPF8 mRNA (PMID 22406618)
- [fluoranthene co-treated with Permethrin] results in increased expression of RAB32 mRNA (PMID 22406618)
- [fluoranthene co-treated with Permethrin] results in decreased expression of RAB6 mRNA (PMID 22406618)
- [fluoranthene co-treated with Permethrin] results in decreased expression of RNF5 mRNA (PMID 22406618)
- [fluoranthene co-treated with Permethrin] results in decreased expression of RPL32 mRNA (PMID 22406618)
- [fluoranthene co-treated with Permethrin] results in decreased expression of RPLP2 mRNA (PMID 22406618)
- [fluoranthene co-treated with Permethrin] results in decreased expression of RPS6 mRNA (PMID 22406618)
- [fluoranthene co-treated with Permethrin] results in increased expression of SCPEP1 mRNA (PMID 22406618)
- [fluoranthene co-treated with Permethrin] results in decreased expression of SKP2 mRNA (PMID 22406618)
- [fluoranthene co-treated with Permethrin] results in increased expression of TCERG1 mRNA (PMID 22406618)
- [fluoranthene co-treated with Permethrin] results in increased expression of TMLHE mRNA (PMID 22406618)
- [fluoranthene co-treated with Permethrin] results in decreased expression of TPI mRNA (PMID 22406618)
- [fluoranthene co-treated with Permethrin] results in decreased expression of TRAPPC6B mRNA (PMID 22406618)

Effects on cell and tissue processes:
- [diethyl maleate results in increased response to insecticide] which results in increased susceptibility to Permethrin, in Body Regions (PMID 28742096)
- [Piperonyl Butoxide results in increased response to insecticide] which results in increased susceptibility to Permethrin, in Body Regions (PMID 28742096)
